Possible Homo sapiens genes, matched automatically to the figure's text: BID, BOK, BAX, BCL2, TRAF2, TRADD

Caption: TRAIL-receptor mediated signalling pathways. By binding its receptor TRAIL initiates cell death (apoptosis) via either intrinsic (mitochondria) or extrinsic pathway and/or induces the activation of survival genes resulting in cell proliferation/migration and inhibition of apoptosis.
Paper: TRAIL Modulates the Immune System and Protects against the Development of Diabetes. Fleur Bossi, et al. J Immunol Res. 2015;2015:680749. PMC4352427, F1
Pathway figure: TRAIL-receptor mediated signalling pathways
